Text mining of the figure suggests these Homo sapiens genes: FANCG, FANCM, FANCF, FANCE, FANCC, FANCI, FANCD2, RAD51C, XRCC3, BRCA1, PALB2, BRCA2, RAD51, BRIP1, RAD51B, RAD51D, XRCC2, RAD50, MRE11, ATM, H2AX
Text mining of the figure suggests these Mus musculus genes: Fancg, Fancm, Fancf, Fance, Fancc, Fanci, Fancd2, Rad51c, Xrcc3, Brca1, Palb2, Brca2, Rad51, Brip1, Rad51b, Rad51d, Rad50, Atm, H2ax

Caption: Schematic representation showing the involvement of products of cancer susceptibility genes in DNA damage response and repair. The products of major high-penetrance cancer susceptibility genes are colored in pink and those of other moderate-penetrance cancer susceptibility genes are colored in blue. The proteins colored in gray are not currently established as products of cancer susceptibility genes, but include the products of the genes in which rare hereditary mutations in cancer are reported. In response to double-strand breaks (DSBs), the MRN complex initially recognizes and binds the DSB sites, and recruits and activates the ATM kinase, which transmits the DNA damage signals by phosphorylating a large number of downstream proteins, leading to DNA repair, cell cycle arrest and apoptotic cell death. Homologous recombination (HR) is the most accurate DNA repair pathway for DSBs, and the Fancony anemia (FA) pathway, which plays a key role in the repair of interstrand cross-links (ICLs), also contributes to the activation of HR.
Paper: Implications of the germline variants of DNA damage response genes detected by cancer precision medicine for radiological risk communication and cancer therapy decisions. Noriko Hosoya, et al. J Radiat Res. 2021 Apr;62(Suppl 1):i44-i52. PMC8114223, F1
Pathway figure: Implications of the germline variants of DNA damage response genes detected by cancer precision medicine for radiological risk communication and cancer therapy decisions
